Pathway: L-lysine biosynthesis via DAP pathway
Organism: Burkholderia pseudomallei (strain K96243)

Class: Amino-acid biosynthesis

Sub-pathway: (S)-tetrahydrodipicolinate from L-aspartate
Step 4 of 4: 4-hydroxy-tetrahydrodipicolinate reductase, gene dapB (BPSL2941), UniProt Q63QT3, EC 1.17.1.8
  (S)-2,3,4,5-tetrahydrodipicolinate + NAD(+) + H2O = (2S,4S)-4-hydroxy-2,3,4,5-tetrahydrodipicolinate + NADH + H(+) [RHEA:35323]
  (S)-2,3,4,5-tetrahydrodipicolinate + NADP(+) + H2O = (2S,4S)-4-hydroxy-2,3,4,5-tetrahydrodipicolinate + NADPH + H(+) [RHEA:35331]
  Location: Cytoplasm
  Evidence for the pathway: by sequence model

Sub-pathway: LL-2,6-diaminopimelate from (S)-tetrahydrodipicolinate (succinylase route)
Step 1 of 3: 2,3,4,5-tetrahydropyridine-2,6-dicarboxylate N-succinyltransferase, gene dapD (BPSL2169), UniProt Q63T02, EC 2.3.1.117
  (S)-2,3,4,5-tetrahydrodipicolinate + succinyl-CoA + H2O = (S)-2-succinylamino-6-oxoheptanedioate + CoA [RHEA:17325]
  Location: Cytoplasm
  Evidence for the pathway: by sequence model
Step 3 of 3: Succinyl-diaminopimelate desuccinylase, gene dapE (BPSL2171), UniProt Q63T00, EC 3.5.1.18
  N-succinyl-(2S,6S)-2,6-diaminopimelate + H2O = (2S,6S)-2,6-diaminopimelate + succinate [RHEA:22608]
  Cofactors: Zn(2+), Co(2+)
  Function: Catalyzes the hydrolysis of N-succinyl-L,L-diaminopimelic acid (SDAP), forming succinate and LL-2,6-diaminopimelate (DAP), an intermediate involved in the bacterial biosynthesis of lysine and meso-diaminopimelic acid, an essential component of bacterial cell walls.
  Evidence for the pathway: by sequence model

Sub-pathway: DL-2,6-diaminopimelate from LL-2,6-diaminopimelate
Step 1 of 1: Diaminopimelate epimerase, gene dapF (BPSL0210), UniProt Q63YH7, EC 5.1.1.7
  (2S,6S)-2,6-diaminopimelate = meso-2,6-diaminopimelate [RHEA:15393]
  Location: Cytoplasm
  Evidence for the pathway: by sequence model
